Type: protein
Organism: Homo sapiens

Targets:
1. [this protein] stabilizes mTORC1 (complex) by binding. PMID 20427287
2. [this protein] stabilizes mTORC2 (complex) by binding. PMID 20427287

Regulator: TTI1
Identifier: O43156
Protein name: TELO2-interacting protein 1 homolog